Candidate Homo sapiens genes, from OCR of the figure and alias matching: SEMA5A, CDH1, CTNNB1, GSK3B

Caption: The putative mechanism is demonstrating how the loss of SEMA5A can trigger EMT. Representative schematic demonstrates the proposed mechanism of how the loss of SEMA5A leads to the activation of the PI3K/AKT pathway, which furthermore leads to inhibition of GSK-3β. This in turn results in the stabilization of β-catenin and Snail protein. Stabilization of β-catenin leads to active translocation of β-catenin from the cytoplasm into the nucleus, further leading to activation of WNT signaling. On the other hand, stabilization of Snail protein leads to the repression of transcription of E-cad. This suppression of E-cad transcription leads to a decrease in the E-cad protein levels, as well as leading to the induction of EMT
Paper: Semaphorin-5A maintains epithelial phenotype of malignant pancreatic cancer cells. Sugandha Saxena, et al. BMC Cancer. 2018;18:1283. PMC6303891, F7
Pathway figure: Putative mechanism is demonstrating how the loss of SEMA5A can trigger EMT
